Organism: Homo sapiens
EC: 2.6.1.44, 2.6.1.51
Location: Mitochondrion matrix; Peroxisome
General function: Involved in metabolic process
Domains: Aminotran_5 (PF00266)

Reactions
reaction R00585 (experimental data)
reaction R00369 (experimental data)
reaction R00372 (experimental data)
reaction R00588 (experimental data)

Pathways
3-Phosphoglycerate dehydrogenase deficiency (SMP00721); Alanine, aspartate and glutamate metabolism (map00250); Alanine, aspartate and glutamate metabolism (map00250); Dihydropyrimidine Dehydrogenase Deficiency (DHPD) (SMP00179); Dimethylglycine Dehydrogenase Deficiency (SMP00484); Dimethylglycine Dehydrogenase Deficiency (SMP00242); Glycine, serine and threonine metabolism (map00260); Glycine, serine and threonine metabolism (map00260); Glyoxylate and dicarboxylate metabolism (map00630); Hyperglycinemia, non-ketotic (SMP00485); Lactic Acidemia (SMP00313); Non Ketotic Hyperglycinemia (SMP00223); Peroxisome (map04146); Primary Hyperoxaluria Type I (SMP00352); Pyruvate Carboxylase Deficiency (SMP00350); Sarcosinemia (SMP00244)

Associated metabolites
Pyruvic acid; L-Alanine (PMID 17139284, 17016423, 17110443, 11562405, 10453743); Hydroxypyruvic acid; L-Serine (PMID 17557831, 17322298, 17654249, 17559874); Glyoxylic acid; Glycine (PMID 16899523, 16990263, 17616291); Calcium; Pyridoxal 5'-phosphate; Oxoglutaric acid; L-Glutamic acid

Gene Ontology
Biological process: cellular nitrogen compound metabolic process; response to glucocorticoid stimulus; glycine biosynthetic process, by transamination of glyoxylate; glyoxylate catabolic process; response to cAMP; L-alanine catabolic process; protein targeting to peroxisome; oxalic acid secretion; pyruvate biosynthetic process; L-cysteine catabolic process
Cellular component: peroxisomal matrix; mitochondrial matrix
Molecular function: pyridoxal phosphate binding; serine-pyruvate transaminase activity; alanine-glyoxylate transaminase activity; amino acid binding; protein homodimerization activity
Process: metabolic process

References
PMID 14702039, PMID 15815621, PMID 15489334, PMID 2253628, PMID 1703535, PMID 2363689, PMID 2045108, PMID 12899834, PMID 2039493, PMID 1349575, PMID 1301173, PMID 8101040, PMID 8507692, PMID 9192270, PMID 9604803, PMID 10394939, PMID 10453743, PMID 10541294, PMID 10862087, PMID 10960483, PMID 12559847, PMID 12777626, PMID 15253729, PMID 15849466, PMID 15961946, PMID 15963748

Protein: Serine--pyruvate aminotransferase (gene AGXT, UniProt P21549, HMDBP00789, locus 2q37.3); also called AGT, Alanine--glyoxylate aminotransferase, SPT